GRB2
Organism: Homo sapiens

Complexes listed under this subunit:
CD28, GRB2 [PDB; PDB:3wa4]
GRB2 x2, PEAK3 [PDB; PDB:8dgo]
MET x4, GRB2 x4 [PDB; PDB:1fyr]
APP, GRB2 [PDB; PDB:3mxy, PDB:3mxc]
GRB2, GAB2 [PDB; PDB:2vwf, PDB:2w0z]
Grb2-mSos1 complex: GRB2, SOS1, SOS2 [Compleat; PMID 8940013]
Lab-Grb2 complex, BCR stimulated: GRB2, LAT2 [Compleat; PMID 12514734]
GRB2-SOS1 complex: GRB2, SOS1 [CORUM, Compleat; PMID 11777939, 9716598]
SHC-GRB2 complex: SHC1, GRB2 [CORUM, Compleat, PDB; PMID 8112292; PDB:1qg1]
BCR-ABL (p210 fusion protein)-GRB2 complex: A1Z199, GRB2 [CORUM; PMID 8112292]
BCR-ABL (p185 fusion protein)-GRB2 complex: GRB2, Q13745 [CORUM; PMID 8112292]
Grb2-Shp2 complex, FGF stimulated: PTPN6, GRB2, PTPN11 [Compleat; PMID 9632781]
GRB2-SHP-2 complex, PDGF stimulated: GRB2, PTPN11 [CORUM, Compleat; PMID 8943348]
Grb2-Lab-Blnk complex, BCR stimulated: GRB2, BLNK, LAT2 [Compleat; PMID 12514734]
Shc-Ship-Grb2 complex, IL-3 stimulated: SHC1, GRB2, INPP5D [Compleat; PMID 10891441]
ITGA6-ITGB4-SHC1-GRB2 complex: ITGB4, ITGA6, SHC1, GRB2 [CORUM, Compleat; PMID 7556090]
Shc-Grb2-mSos1 complex, EGF stimulated: SHC1, GRB2, SOS1, SOS2 [Compleat; PMID 8940013]
BCR-ABL (p210 fusion protein)-GRB2-SOS1 complex: A1Z199, GRB2, SOS1 [CORUM; PMID 8112292]
Frs2-Grb2-Shp2 complex, FGF stimulated: PTPN6, GRB2, PTPN11, FRS2 [Compleat; PMID 9632781]
PLC-gamma-2-SLP-76-Lyn-Grb2 complex: LYN, PLCG2, GRB2, LCP2 [CORUM, Compleat; PMID 10469124]
GRB2 x12 [PDB; PDB:3n84, PDB:3in7, PDB:5cdw, PDB:6wo2, PDB:3n7y, PDB:3imd, PDB:2huw, PDB:1jyq]
LAT-GRB2 complex, Fyn-mLck(KA) or Syk kinase activated: LAT, GRB2 [CORUM, Compleat; PMID 16938345]
LAT-PLC-gamma-1-p85-GRB2-SOS signaling complex, C305 activated: LAT, PLCG1, PIK3R1, GRB2, SOS1 [CORUM, Compleat; PMID 9489702]
cRET-Shc-Grb2-Gab2-P85PI3K-Shp2 complex: PIK3R2, RET, PIK3R1, PTPN6, SHC1, GRB2, PTPN11, GAB4, PIK3R3, GAB2 [Compleat; PMID 10995764]
actin cytoskeleton-regulatory complex, Pan1p/Sla1p/End3p complex: GRAP2, PTGS2, GRB2, SLA, GRAP, REPS2, SLA2, ITSN2, EHD2, SCN10A [Compleat; PMID 10594004]